Estrogen receptor activation leading to breast cancer
Adverse outcome pathway 200, AOP-Wiki. Short name: ER activation to breast cancer

Abstract:
Endocrine disrupting chemicals (EDC), particularly estrogen receptor (ER) agonists, are thought to contribute to the incidence of breast cancer. The majority (approximately 75 percent) of breast cancer cases express the estrogen receptor. Both animal and human studies strongly support that activation of the estrogen receptor stimulates breast cancer development and progression. We created the ER-mediated breast cancer AOP to frame how ER activation (the MIE) leads to breast cancer (the AO). For more information regarding the AOP, refer to the Morgan & Johnson et al. (2015) citation.
Activation of the estrogen receptor in breast epithelial cells stimulates genomic and non-genomic changes, which alters epithelial gene expression and subsequent protein production. Consequently, breast epithelial cells experience increased proliferation, decreased apoptosis, dysfunction of mitochondrial dynamics, increased DNA damage, increased cell motility, and increased oxidative stress. These cellular changes translate to a tissue level where ductal hyperplasia and cell invasion is increased.
While breast epithelial cells are the cancer cell type in ER+ adenocarcinomas, other cell types of the microenvironment interact with the AOP. For example, endothelial cells express ER and upon ER activation, undergo gene expression and protein production changes. Consequently, endothelial cell proliferation and migration is increased, leading to increased angiogenesis, which supports the proliferation of breast cancer epithelial cells. While estrogens do not target fibroblasts, adipocytes, or macrophages directly, they become activated as breast cancer progresses. It is not well understood if there is a direct relationship between estrogen signaling and stromal cell activation, however, activated cells stimulate cancer cell proliferation, influence chemical response, increase cell motility, and rearrange the extracellular matrix. Moreover, adipocytes contribute to the AOP through metabolism of testosterone to estrogen, and fibroblasts have been shown to regulate estrogen receptor regulated genes in epithelial cells. Therefore, due to how the breast microenvironment interacts with and stimulates the AOP, we have included activation of these cell types into our framework.
Overall, the ER-mediated breast cancer AOP is a useful framework that can identify both readouts and components of the breast microenvironment that are important in disease progression.

Events in order:
1. Molecular initiating event: Agonism, Estrogen receptor [molecular level]
2. Key event: Increase, Mitochondrial dysfunction [cellular level]
3. Key event: Increased, Migration (Endothelial Cells) [cellular level]
4. Key event: modulation, Extracellular Matrix Composition [cellular level]
5. Key event: Activation, Fibroblasts [cellular level]
6. Key event: Activation, Macrophages [cellular level]
7. Key event: Increased, ER binding to DNA (classical pathway) [molecular level]
8. Key event: Increased, Second Messenger Production [cellular level]
9. Key event: Increased, Non-genomic signaling [cellular level]
10. Key event: Increased, ER binding to T.F. to DNA (non-classical pathway) [molecular level]
11. Key event: Increase, Cell Proliferation (Epithelial Cells) [cellular level]
12. Key event: Altered, Gene Expression [molecular level]
13. Key event: Altered, Protein Production [cellular level]
14. Key event: Decreased, Apoptosis (Epithelial Cells) [cellular level]
15. Key event: Increase, Oxidative Stress [molecular level]
16. Key event: Increased, Proliferation (Endothelial cells) [cellular level]
17. Key event: Increased, Motility [cellular level]
18. Key event: Increased, Ductal Hyperplasia [tissue level]
19. Key event: Increase, DNA damage [molecular level]
20. Key event: Increased, Invasion [cellular level]
21. Key event: Increased, Angiogenesis [cellular level]
22. Adverse outcome: N/A, Breast Cancer [individual level]

Causal links:
- Agonism, Estrogen receptor leads to Increased, ER binding to DNA (classical pathway) (adjacent, evidence high, quantitative understanding high)
- Agonism, Estrogen receptor leads to Increased, ER binding to T.F. to DNA (non-classical pathway) (adjacent, evidence high, quantitative understanding high)
- Increased, Migration (Endothelial Cells) leads to Increased, Angiogenesis (adjacent, evidence high, quantitative understanding high)
- Agonism, Estrogen receptor leads to Increased, Non-genomic signaling (adjacent, evidence moderate, quantitative understanding high)
- Agonism, Estrogen receptor leads to Increased, Second Messenger Production (adjacent, evidence moderate, quantitative understanding moderate)
- Increased, ER binding to DNA (classical pathway) leads to Increase, Cell Proliferation (Epithelial Cells) (adjacent, evidence high, quantitative understanding high)
- Increased, ER binding to DNA (classical pathway) leads to Altered, Gene Expression (adjacent, evidence high, quantitative understanding high)
- Increased, Second Messenger Production leads to Increased, Non-genomic signaling (adjacent, evidence moderate, quantitative understanding moderate)
- Increased, Non-genomic signaling leads to Increased, ER binding to T.F. to DNA (non-classical pathway) (adjacent, evidence high, quantitative understanding high)
- Increased, Non-genomic signaling leads to Altered, Gene Expression (adjacent, evidence high, quantitative understanding high)
- Increased, ER binding to T.F. to DNA (non-classical pathway) leads to Increase, Cell Proliferation (Epithelial Cells) (adjacent, evidence high, quantitative understanding high)
- Increased, ER binding to T.F. to DNA (non-classical pathway) leads to Altered, Gene Expression (adjacent, evidence high, quantitative understanding high)
- Increase, Cell Proliferation (Epithelial Cells) leads to Increased, Ductal Hyperplasia (adjacent, evidence high, quantitative understanding high)
- Altered, Gene Expression leads to Altered, Protein Production (adjacent, evidence high, quantitative understanding high)
- Altered, Protein Production leads to Increase, Oxidative Stress (adjacent, evidence high, quantitative understanding high)
- Altered, Protein Production leads to Increased, Proliferation (Endothelial cells) (adjacent, evidence high, quantitative understanding high)
- Altered, Protein Production leads to Decreased, Apoptosis (Epithelial Cells) (adjacent, evidence high, quantitative understanding high)
- Altered, Protein Production leads to Increased, Motility (adjacent, evidence moderate, quantitative understanding moderate)
- Decreased, Apoptosis (Epithelial Cells) leads to Increased, Ductal Hyperplasia (adjacent, evidence high, quantitative understanding high)
- Increased, Proliferation (Endothelial cells) leads to Increased, Angiogenesis (adjacent, evidence high, quantitative understanding high)
- Increase, Oxidative Stress leads to Increase, DNA damage (adjacent, evidence high, quantitative understanding high)
- Increased, Motility leads to Increased, Invasion (adjacent, evidence moderate, quantitative understanding moderate)
- Increased, Ductal Hyperplasia leads to N/A, Breast Cancer (adjacent, evidence high, quantitative understanding high)
- Increase, DNA damage leads to Altered, Gene Expression (adjacent, evidence high, quantitative understanding high)

Taxa (evidence): human (high), cat (high), dog (high)
Life stages: Not Otherwise Specified (high)
Sex: Unspecific (high)

Regulatory relevance (N/A, Breast Cancer):
Because of the long latency of mammary tumors, the two-year rodent carcinogenicity bioassay is the primary assay for this adverse outcome. The assay is included in the OECD Test No. 451 and 453 for carcinogenicity and combined toxicity and carcinogenicity (OECD 2009; OECD 2009), and is also used by the US National Toxicology program (Chhabra, Huff et al. 1990), and the FDA (FDA (Food and Drug Administration) 2007), and referenced by the EPA (EPA (Environmental Protection Agency) 2005) in guidelines for risk assessments. Other assays from short term (2-4 weeks) and subchronic (90 day) to chronic (1 year) toxicity also call for the documentation of mammary tumors (FDA (Food and Drug Administration) 2007; OECD (Organisation for Economic Cooperation and Development) 2018), so these assays could capture the early onset of tumors, and could be modified to report earlier key events like proliferation and inflammation.
Several characteristics of classic cancer bioassays limit the sensitivity of these assays to mammary gland carcinogens. First, no assays require prenatal or early post-natal exposures for carcinogenicity testing. The US NIH’s National Toxicology Program assays start exposures at five to six weeks of age and OECD regulatory assay exposures suggest (but do not require) exposures beginning after weaning and before eight weeks of age. Assays initiating exposures at later ages have diminished sensitivity to agents that affect breast development and increase future susceptibility to cancer, such as estrogenic hormones, DDT and dioxins (EPA (Environmental Protection Agency) 2005; Rudel, Fenton et al. 2011). Agents with similar activity to ionizing radiation and DNA damaging chemicals may not be fully captured in some of these assays, since sensitivity appears to peak around or before week seven for these agents (around puberty) (Imaoka, Nishimura et al. 2013). Second, carcinogenicity assay guidelines do not require the best methods for detecting tumors in mammary gland: whole mount preparations of mammary gland coupled with longitudinal sections (dorsoventral sections parallel to the body) of mammary gland for histology (Tucker, Foley et al. 2017). Palpation and transverse sections of mammary gland can easily miss tumors or lesions of interest. Interestingly the NTP reproductive toxicity guidelines do specify these preferable methods for mammary gland analysis.
Two additional factors affect the sensitivity of standard carcinogenicity assays. First, benign tumors are not always considered to be an indicator of carcinogenicity, leading to a possible underestimation of risk. NTP and EPA guidance suggest that benign tumors provide additional weight of evidence if malignant tumors are also present or if studies suggest benign tumors can progress to carcinogenicity. In a short-term study, benign tumors may indicate a need for a longer-term study. However, benign mammary tumors (fibroadenomas) almost always coincide with carcinogenic tumors in mammary gland or other organs, and carcinomas sometimes grow from fibroadnomas (Rudel, Attfield et al. 2007; Russo 2015) suggesting that benign tumors may be an underutilized indicator of carcinogenicity.
Finally, the dose selection guidance in carcinogenicity testing typically calls for a high dose that is sufficiently toxic to suppress body weight (OECD 2009). However, body weight interacts with risk of breast cancer (Haseman, Young et al. 1997; Rudel, Attfield et al. 2007), reducing the sensitivity of the upper end of the dose range and the likelihood of a positive dose-response.

Domain of applicability:
Sex. While females have a higher incidence of breast cancer, estrogen-receptor mediated breast cancer can occur in males and females.
Life stages. Breast cancer affects adult women and men. Older adult women have a higher probability of having an ER+ breast cancer (vs. ER-) than younger adult women.
Taxonomic applicability. Breast cancer occurs naturally in humans, cats, and dogs. In vivo studies primarily study breast cancer in mice.

Weight of evidence:
The weight of evidence for the KERs related to epithelial cells is mostly strong. The KERs between ER activation, motility, and invasion were labeled as a moderate weight of evidence due to discrepancies in the literature regarding whether ER activation decreases motility/invasion, vs. increases motility/invasion. ER activation leading to non-genomic signaling was labeled as moderate due to the limited evidence supporting this KER. For non-epithelial cell types, we labeled the KERs relationship as mostly weak. ER activation has direct effects on endothelial cells as they express ER and several studies have correlated ER activation with increased proliferation, migration, and angiogenesis. Macrophages, fibroblasts, and adipocytes are influenced by and stimulate breast cancer progression, however, the exact correlation between ER activation and these events is still unclear.

References:
Aboussekhra, A. (2011). Role of cancer-associated fibroblasts in breast cancer development and prognosis. Int J Dev Biol, 55(7-9), 841-849. Albini, A., Graf, J., Kitten, G. T., Kleinman, H. K., Martin, G. R., Veillette, A., et al. (1986). 17 beta-estradiol regulates and v-Ha-ras transfection constitutively enhances MCF7 breast cancer cell interactions with basement membrane. Proc Natl Acad Sci U S A, 83(21), 8182-8186. Applanat, M. P., Buteau-Lozano, H., Herve, M. A., & Corpet, A. (2008). Vascular endothelial growth factor is a target gene for estrogen receptor and contributes to breast cancer progression. Adv Exp Med Biol, 617, 437-444. Bailey, S. T., Shin, H., Westerling, T., Liu, X. S., & Brown, M. (2012). Estrogen receptor prevents p53-dependent apoptosis in breast cancer. Proc Natl Acad Sci U S A, 109(44), 18060-18065. Bjornstrom, L., & Sjoberg, M. (2005). Mechanisms of estrogen receptor signaling: convergence of genomic and nongenomic actions on target genes. Mol Endocrinol, 19(4), 833-842. Bohrer, L. R., & Schwertfeger, K. L. (2012). Macrophages promote fibroblast growth factor receptor-driven tumor cell migration and invasion in a Cxcr2-dependent manner. Mol Cancer Res, 10(10), 1294-1305. Bourdeau, V., Deschenes, J., Metivier, R., Nagai, Y., Nguyen, D., Bretschneider, N., et al. (2004). Genome-wide identification of high-affinity estrogen response elements in human and mouse. Mol Endocrinol, 18(6), 1411-1427. Bracke, M. E., Charlier, C., Bruyneel, E. A., Labit, C., Mareel, M. M., & Castronovo, V. (1994). Tamoxifen restores the E-cadherin function in human breast cancer MCF-7/6 cells and suppresses their invasive phenotype. Cancer Res, 54(17), 4607-4609. Bulun, S. E., Lin, Z., Zhao, H., Lu, M., Amin, S., Reierstad, S., et al. (2009). Regulation of aromatase expression in breast cancer tissue. Ann N Y Acad Sci, 1155, 121-131. Caldon, C. E. (2014). Estrogen Signaling and the DNA Damage Response in Hormone Dependent Breast Cancers. Front Oncol, 4. Calippe, B., Douin-Echinard, V., Delpy, L., Laffargue, M., Lelu, K., Krust, A., et al. (2010). 17Beta-estradiol promotes TLR4-triggered proinflammatory mediator production through direct estrogen receptor alpha signaling in macrophages in vivo. J Immunol, 185(2), 1169-1176. Campbell, L., Emmerson, E., Williams, H., Saville, C. R., Krust, A., Chambon, P., et al. (2014). Estrogen receptor-alpha promotes alternative macrophage activation during cutaneous repair. J Invest Dermatol, 134(9), 2447-2457. Cavalieri, E., Frenkel, K., Liehr, J. G., Rogan, E., & Roy, D. (2000). Estrogens as endogenous genotoxic agents--DNA adducts and mutations. J Natl Cancer Inst Monogr(27), 75-93. Ciocca, D. R., & Fanelli, M. A. (1997). Estrogen receptors and cell proliferation in breast cancer. Trends Endocrinol Metab, 8(8), 313-321. Dabrosin, C., Margetts, P. J., & Gauldie, J. (2003). Estradiol increases extracellular levels of vascular endothelial growth factor in vivo in murine mammary cancer. Int J Cancer, 107(4), 535-540. Dabrosin, C., Palmer, K., Muller, W. J., & Gauldie, J. (2003). Estradiol promotes growth and angiogenesis in polyoma middle T transgenic mouse mammary tumor explants. Breast Cancer Res Treat, 78(1), 1-6. Demirpence, E., Duchesne, M. J., Badia, E., Gagne, D., & Pons, M. (1993). MVLN cells: a bioluminescent MCE-7-derived cell line to study the modulation of estrogenic activity. J Steroid Biochem Mol Biol, 46(3), 355-364. Dirat, B., Bochet, L., Dabek, M., Daviaud, D., Dauvillier, S., Majed, B., et al. (2011). Cancer-associated adipocytes exhibit an activated phenotype and contribute to breast cancer invasion. Cancer Res, 71(7), 2455-2465. Doisneau-Sixou, S. F., Sergio, C. M., Carroll, J. S., Hui, R., Musgrove, E. A., & Sutherland, R. L. (2003). Estrogen and antiestrogen regulation of cell cycle progression in breast cancer cells. Endocr Relat Cancer, 10(2), 179-186. Felty, Q., & Roy, D. (2005). Estrogen, mitochondria, and growth of cancer and non-cancer cells. [Review]. Journal of Carcinogenesis, 4(1), 1. Felty, Q., Singh, K. P., & Roy, D. (2005). Estrogen-induced G1|[sol]|S transition of G0-arrested estrogen-dependent breast cancer cells is regulated by mitochondrial oxidant signaling. Oncogene, 24(31), 4883-4893. Hall, J. M., Couse, J. F., & Korach, K. S. (2001). The multifaceted mechanisms of estradiol and estrogen receptor signaling. J Biol Chem, 276(40), 36869-36872. Haslam, S. Z., & Woodward, T. L. (2003). Host microenvironment in breast cancer development: Epithelial-cell–stromal-cell interactions and steroid hormone action in normal and cancerous mammary gland. [Review]. Breast Cancer Research, 5(4), 208. Hayashi, S. I., Eguchi, H., Tanimoto, K., Yoshida, T., Omoto, Y., Inoue, A., et al. (2003). The expression and function of estrogen receptor alpha and beta in human breast cancer and its clinical application. Endocr Relat Cancer, 10(2), 193-202. Improta-Brears, T., Whorton, A. R., Codazzi, F., York, J. D., Meyer, T., & McDonnell, D. P. (1999). Estrogen-induced activation of mitogen-activated protein kinase requires mobilization of intracellular calcium. Proc Natl Acad Sci U S A, 96(8), 4686-4691. Ioachim, E., Charchanti, A., Briasoulis, E., Karavasilis, V., Tsanou, H., Arvanitis, D. L., et al. (2002). Immunohistochemical expression of extracellular matrix components tenascin, fibronectin, collagen type IV and laminin in breast cancer: their prognostic value and role in tumour invasion and progression. Eur J Cancer, 38(18), 2362-2370. Lee, A. V., Jackson, J. G., Gooch, J. L., Hilsenbeck, S. G., Coronado-Heinsohn, E., Osborne, C. K., et al. (1999). Enhancement of insulin-like growth factor signaling in human breast cancer: estrogen regulation of insulin receptor substrate-1 expression in vitro and in vivo. Mol Endocrinol, 13(5), 787-796. Lu, P., Weaver, V. M., & Werb, Z. (2012). The extracellular matrix: A dynamic niche in cancer progression. J Cell Bio, 196(4). Mao, Y., Keller, E. T., Garfield, D. H., Shen, K., & Wang, J. (2013). Stroma C
ells in Tumor Microenvironment and Breast Cancer. Cancer Metastasis Rev, 32(0), 303-315. Marchese, S., & Silva, E. (2012). Disruption of 3D MCF-12A breast cell cultures by estrogens--an in vitro model for ER-mediated changes indicative of hormonal carcinogenesis. PLoS One, 7(10), e45767. McDonnell, D. P., & Norris, J. D. (2002). Connections and regulation of the human estrogen receptor. Science, 296(5573), 1642-1644. Mobley, J. A., & Brueggemeier, R. W. (2004). Estrogen receptor-mediated regulation of oxidative stress and DNA damage in breast cancer. Carcinogenesis, 25(1), 3-9. Mor, G., Yue, W., Santen, R. J., Gutierrez, L., Eliza, M., Berstein, L. M., et al. (1998). Macrophages, estrogen and the microenvironment of breast cancer. J Steroid Biochem Mol Biol, 67(5-6), 403-411. Morgan, M. M., Johnson, B. P., Livingston, M. K., Schuler, L. A., Alarid, E. T., Sung, K. E., et al. (2016). Personalized in vitro cancer models to predict therapeutic response: Challenges and a framework for improvement. Pharmacol Ther. Musgrove, E. A., & Sutherland, R. L. (2009). Biological determinants of endocrine resistance in breast cancer. Nat Rev Cancer, 9(9), 631-643. Novaro, V., Roskelley, C. D., & Bissell, M. J. (2003). Collagen-IV and laminin-1 regulate estrogen receptor α expression and function in mouse mammary epithelial cells. J Cell Sci, 116(Pt 14), 2975-2986. O'Lone, R., Frith, M. C., Karlsson, E. K., & Hansen, U. (2004). Genomic targets of nuclear estrogen receptors. Mol Endocrinol, 18(8), 1859-1875. Obeid, E., Nanda, R., Fu, Y. X., & Olopade, O. I. (2013). The role of tumor-associated macrophages in breast cancer progression Int J Oncol (Vol. 43, pp. 5-12). OECD. (2012). Proposal for a template and guidance on developing and assessing the completeness of adverse outcome pathways: OECD. Paoletti, C., Muniz, M. C., Thomas, D. G., Griffith, K. A., Kidwell, K. M., Tokudome, N., et al. (2015). Development of circulating tumor cell-endocrine therapy index in patients with hormone receptor-positive breast cancer. Clin Cancer Res, 21(11), 2487-2498. Platet, N., Cathiard, A. M., Gleizes, M., & Garcia, M. (2004). Estrogens and their receptors in breast cancer progression: a dual role in cancer proliferation and invasion. Crit Rev Oncol Hematol, 51(1), 55-67. Provenzano, P. P., Eliceiri, K. W., Campbell, J. M., Inman, D. R., White, J. G., & Keely, P. J. (2006). Collagen reorganization at the tumor-stromal interface facilitates local invasion. [Research article]. BMC Medicine, 4(1), 38. Provenzano, P. P., Inman, D. R., Eliceiri, K. W., Knittel, J. G., Yan, L., Rueden, C. T., et al. (2008). Collagen density promotes mammary tumor initiation and progression. [Research article]. BMC Medicine, 6(1), 11. Saji, S., Kawakami, M., Hayashi, S., Yoshida, N., Hirose, M., Horiguchi, S., et al. (2005). Significance of HDAC6 regulation via estrogen signaling for cell motility and prognosis in estrogen receptor-positive breast cancer. Oncogene, 24(28), 4531-4539. Santen, R. J., Santner, S. J., Pauley, R. J., Tait, L., Kaseta, J., Demers, L. M., et al. (1997). Estrogen production via the aromatase enzyme in breast carcinoma: which cell type is responsible? J Steroid Biochem Mol Biol, 61(3-6), 267-271. Sastre-Serra, J., Nadal-Serrano, M., Pons, D. G., Roca, P., & Oliver, J. (2012). Mitochondrial dynamics is affected by 17beta-estradiol in the MCF-7 breast cancer cell line. Effects on fusion and fission related genes. Int J Biochem Cell Biol, 44(11), 1901-1905. Sastre-Serra, J., Nadal-Serrano, M., Pons, D. G., Valle, A., Oliver, J., & Roca, P. (2015). The Effects of 17β-estradiol on Mitochondrial Biogenesis and Function in Breast Cancer Cell Lines are Dependent on the ERα/ERβ Ratio. Cellular Physiology and Biochemistry, 29(1-2), 261-268. Sastre-Serra, J., Valle, A., Company, M. M., Garau, I., Oliver, J., & Roca, P. (2010). Estrogen down-regulates uncoupling proteins and increases oxidative stress in breast cancer. Free Radic Biol Med, 48(4), 506-512. Sengupta, K., Banerjee, S., Saxena, N., & Banerjee, S. K. (2003). Estradiol-induced vascular endothelial growth factor-A expression in breast tumor cells is biphasic and regulated by estrogen receptor-alpha dependent pathway. Int J Oncol, 22(3), 609-614. Simoncini, T., Mannella, P., Fornari, L., Caruso, A., Varone, G., & Genazzani, A. R. (2004). Genomic and non-genomic effects of estrogens on endothelial cells. Steroids, 69(8-9), 537-542. Simpson, E. R. (2003). Sources of estrogen and their importance. J Steroid Biochem Mol Biol, 86(3-5), 225-230. Soon, P. S., Kim, E., Pon, C. K., Gill, A. J., Moore, K., Spillane, A. J., et al. (2013). Breast cancer-associated fibroblasts induce epithelial-to-mesenchymal transition in breast cancer cells. Endocr Relat Cancer, 20(1), 1-12. Sounni, N. E., & Noel, A. (2013). Targeting the tumor microenvironment for cancer therapy. Clin Chem, 59(1), 85-93. Tan, J., Buache, E., Chenard, M. P., Dali-Youcef, N., & Rio, M. C. (2011). Adipocyte is a non-trivial, dynamic partner of breast cancer cells. Int J Dev Biol, 55(7-9), 851-859. Thompson, E. W., Reich, R., Shima, T. B., Albini, A., Graf, J., Martin, G. R., et al. (1988). Differential regulation of growth and invasiveness of MCF-7 breast cancer cells by antiestrogens. Cancer Res, 48(23), 6764-6768. van Landeghem, A. A., Poortman, J., Nabuurs, M., & Thijssen, J. H. (1985). Endogenous concentration and subcellular distribution of estrogens in normal and malignant human breast tissue. Cancer Res, 45(6), 2900-2906. Wang, T. T., & Phang, J. M. (1995). Effects of estrogen on apoptotic pathways in human breast cancer cell line MCF-7. Cancer Res, 55(12), 2487-2489. Williams, J. A., & Phillips, D. H. (2000). Mammary expression of xenobiotic metabolizing enzymes and their potential role in breast cancer. Cancer Res, 60(17), 4667-4677. Yager, J. D., & Davidson, N. E. (2006). Estrogen carcinogenesis in breast cancer. N Engl J Med, 354(3), 270-282. Yamaguchi, Y. (2007). Microenvironmental regulation of estrogen s
ignals in breast cancer. Breast Cancer, 14(2), 175-181. Yamamoto, M., Hosoda, M., Nakano, K., Jia, S., Hatanaka, K. C., Takakuwa, E., et al. (2014). p53 accumulation is a strong predictor of recurrence in estrogen receptor-positive breast cancer patients treated with aromatase inhibitors. Cancer Sci, 105(1), 81-88. Zhang, X. H., Giuliano, M., Trivedi, M. V., Schiff, R., & Osborne, C. K. (2013). Metastasis dormancy in estrogen receptor-positive breast cancer. Clin Cancer Res, 19(23), 6389-6397. Zheng, S., Huang, J., Zhou, K., Zhang, C., Xiang, Q., Tan, Z., et al. (2011). 17β-Estradiol Enhances Breast Cancer Cell Motility and Invasion via Extra-Nuclear Activation of Actin-Binding Protein Ezrin PLoS One (Vol. 6). Zivadinovic, D., Gametchu, B., & Watson, C. S. (2004). Membrane estrogen receptor-α levels in MCF-7 breast cancer cells predict cAMP and proliferation responses. [Research article]. Breast Cancer Research, 7(1).